MNXR104157: Uronyl 2-sulfotransferase, Golgi

Reaction: Chondroitin sulfate B (IdoA2S-GalNAc4s), precursor 5 (MNXM10940) + 3'-phosphoadenylyl sulfate (MNXM1104555) = adenosine 3',5'-bisphosphate (MNXM1103458) + Chondroitin sulfate B / dermatan sulfate (IdoA2S-GalNAc4S) proteoglycan (MNXM7170)
Not balanced or not checked.
Compounds:
- Chondroitin sulfate B (IdoA2S-GalNAc4s), precursor 5 (MNXM10940; biggM:cs_b_pre5)
- 3'-phosphoadenylyl sulfate (MNXM1104555; chebi:58339), C10H11N5O13P2S, charge -4, SMILES NC1=NC=NC2=C1N=CN2[C@@H]1O[C@H](COP(=O)([O-])OS(=O)(=O)[O-])[C@@H](OP(=O)([O-])[O-])[C@H]1O
- adenosine 3',5'-bisphosphate (MNXM1103458; chebi:58343), C10H11N5O10P2, charge -4, SMILES NC1=NC=NC2=C1N=CN2[C@@H]1O[C@H](COP(=O)([O-])[O-])[C@@H](OP(=O)([O-])[O-])[C@H]1O
- Chondroitin sulfate B / dermatan sulfate (IdoA2S-GalNAc4S) proteoglycan (MNXM7170; biggM:cspg_b)

The same reaction in each source database:
- BiGG S2T3g (Uronyl 2-sulfotransferase, Golgi): H+ + Chondroitin sulfate B / dermatan sulfate (IdoA2S-GalNAc4S) proteoglycan + Adenosine 3',5'-bisphosphate = Chondroitin sulfate B (IdoA2S-GalNAc4s), precursor 5 + 3'-Phosphoadenylyl sulfate
